Caption: The synthesis of acetyl-CoA in mammal cells is mainly from glucose, ethanol, amino acid and fatty acid. Briefly, glycolysis leads to the production of pyruvate, which is converted into acetyl-CoA by pyruvate dehydrogenase complex (PDH) through a process called pyruvate decarboxylation in mitochondria. Additionally, pyruvate can be decarboxylated to acetaldehyde by pyruvate decarboxylase (PDC), which is then metabolized into acetate by aldehyde dehydrogenase (ALDH). In addition to pyruvate, ethanol can also be catalyzed into acetaldehyde by alcohol dehydrogenase (ADH). At low glucose levels, CoA is acetylated using acetate by acetyl-CoA synthetase (ACS). Moreover, breakdown of amino acids and fatty acid can also eventually yield acetyl-CoA in cells.
Paper: Targeting the acetylation signaling pathway in cancer therapy. Fabin Dang, et al. Semin Cancer Biol. ;85:209-218. PMC8423867, F1
Pathway figure: Generation of acetyl coenzyme A (acetyl-CoA) in cells
